Reaction: Acetyl-CoA + Fortimicin A <-> Coenzyme A + N6'-N6'-Acetylfortimicin A (SABIO-RK)

Enterococcus faecalis: Acyltransferases (EC 2.3.1).
  - Fortimicin A + Acetyl-CoA => Coenzyme A + N6'-N6'-Acetylfortimicin A; rate law Michaelis-Menten; recombinant; pH 7, 37 °C; kcat 0.2 ± 0.07 s^-1, Km(Fortimicin A) 9.4e-05 ± 5.7e-06 M, concentration(Acetyl-CoA) 0.0003 M, kcat/Km(Fortimicin A) 2100 M^-1 s^-1
  - Acetyl-CoA + Fortimicin A => N6'-N6'-Acetylfortimicin A + Coenzyme A; rate law Michaelis-Menten; recombinant; pH 7, 37 °C; Km(Fortimicin A) 0.000105 ± 3.9e-05 M, kcat 1.5 ± 0.3 s^-1, kcat/Km(Fortimicin A) 1.4e+04 M^-1 s^-1, concentration(Acetyl-CoA) 0.0003 M